Caption: Scenario for seipin function. A: Wild-type cells. Seipin regulates droplet formation by coupling TAG synthesis to droplet filling. This may involve interaction with DGAT or upstream enzymes in the pathway. In preadipocytes, the ER probably generates a ligand that activates adipogenesis through PPARγ. B: Seipin-deficient cells. In the absence of seipin, neutral lipid accumulates in the ER and has pleotropic effects on ER membrane function: lipid biosynthetic enzymes are dysregulated and the PPARγ ligand fails to be produced in sufficient amounts, or a receptor toxin such as PA is produced. Overproduced TAG leads to ectopic LDs that are functionally defective.
Paper: Seipin: from human disease to molecular mechanism. Bethany R. Cartwright, et al. J Lipid Res. 2012 Jun;53(6):1042-1055. PMC3351812, F3
Pathway figure: Scenario for seipin function
